RHEA:62136: dGMP + GTP = dGDP + GDP

Participants:
- dGMP [2'-deoxyguanosine 5'-monophosphate(2−)]: CHEBI:57673; formula C10H12N5O7P, charge -2; SMILES Nc1nc2c(ncn2[C@H]2C[C@H](O)[C@@H](COP(=O)([O-])[O-])O2)c(=O)[nH]1
- GTP [GTP(4−)]: CHEBI:37565; formula C10H12N5O14P3, charge -4; SMILES Nc1nc2c(ncn2[C@@H]2O[C@H](COP(=O)([O-])OP(=O)([O-])OP(=O)([O-])[O-])[C@@H](O)[C@H]2O)c(=O)[nH]1
- dGDP [dGDP(3−)]: CHEBI:58595; formula C10H12N5O10P2, charge -3; SMILES Nc1nc2c(ncn2[C@H]2C[C@H](O)[C@@H](COP(=O)([O-])OP(=O)([O-])[O-])O2)c(=O)[nH]1
- GDP [GDP(3−)]: CHEBI:58189; formula C10H12N5O11P2, charge -3; SMILES Nc1nc2c(ncn2[C@@H]2O[C@H](COP(=O)([O-])OP(=O)([O-])[O-])[C@@H](O)[C@H]2O)c(=O)[nH]1
Reaction SMILES (left to right): NC1=NC2=C(N=CN2[C@H]2C[C@H](O)[C@@H](COP(=O)([O-])[O-])O2)C(=O)N1.NC1=NC2=C(N=CN2[C@@H]2O[C@H](COP(=O)([O-])OP(=O)([O-])OP(=O)([O-])[O-])[C@@H](O)[C@H]2O)C(=O)N1>>N/C1=N/C2=C(N=CN2[C@H]2C[C@H](O)[C@@H](COP(=O)([O-])OP(=O)([O-])[O-])O2)C(=O)N1.NC1=NC2=C(N=CN2[C@@H]2O[C@H](COP(=O)([O-])OP(=O)([O-])[O-])[C@@H](O)[C@H]2O)C(=O)N1
Status: approved, chemically balanced.
Gene Ontology function: GO:0106369 deoxynucleoside phosphate kinase activity, GTP as phosphate donor
Cross-references: MetaCyc RXN-17140
Specific form of: a 2'-deoxyribonucleoside 5'-phosphate + GTP = a 2'-deoxyribonucleoside 5'-diphosphate + GDP (RHEA:62124)

Enzymes curated in Swiss-Prot (1 proteins, 1 organisms):
- Escherichia phage T7 (Bacteriophage T7): 1.7, Nucleotide kinase gp1.7 (P03781; physiological direction left-to-right; experimental; PMID:20497505)

Literature: PMID:20497505
